MNXR193651: reaction in the MetaNetX namespace

Reaction: Pyrrolomycin H + 2 a reduced ferredoxin [iron-sulfur] cluster + 2 H(+) + O2 = Pyrroxamycin + 2 an oxidized ferredoxin [iron-sulfur] cluster + 2 H2O
Mass and charge balanced.
Compounds:
- Pyrrolomycin H (MNXM1132716; chebi:222702), C12H8Cl4N2O4, charge 0, SMILES COC1=C(Cl)C=C(Cl)C=C1[C@H](O)C1=C([N+](=O)[O-])C(Cl)=C(Cl)N1
- a reduced ferredoxin [iron-sulfur] cluster (MNXM169; metacycM:Reduced-ferredoxins), Fe2S2*8, charge 1, SMILES [*][*][Fe+2]1([*][*])[S-2][Fe+3]([*][*])([*][*])[S-2]1
- H(+) (MNXM1; mnx:PROTON), H, charge 1, SMILES [H+]
- O2 (MNXM735438; chebi:15379), O2, charge 0, SMILES O=O
- Pyrroxamycin (MNXM1132717; chebi:188711), C12H6Cl4N2O4, charge 0, SMILES O=[N+]([O-])C1=C([C@H]2OCOC3=C2C=C(Cl)C=C3Cl)NC(Cl)=C1Cl
- an oxidized ferredoxin [iron-sulfur] cluster (MNXM178; metacycM:Oxidized-ferredoxins), Fe2S2*8, charge 2, SMILES [*][*][Fe+3]1([*][*])[S-2][Fe+3]([*][*])([*][*])[S-2]1
- H2O (WATER; mnx:WATER), H2O, charge 0, SMILES [H]O[H]
EC numbers: 1.14.15

The same reaction in each source database:
- MetaCyc RXN-22091: pyrrolomycin H + 2 a reduced ferredoxin [iron-sulfur] cluster + dioxygen + 2 H+ => dioxapyrrolomycin + 2 an oxidized ferredoxin [iron-sulfur] cluster + 2 H2O
